Network comprised of the IRs that compete with ecdysone synthesis
Reconstruction of Metabolic–Protein Interaction Integrated Network of Eriocheir sinensis and Analysis of Ecdysone Synthesis. Tong Hao, et al. Genes (Basel). 2024 Apr;15(4). PMC11049885, F3

The network comprised of the IRs that compete with ecdysone synthesis. Yellow nodes represent metabolic reactions in the ecdysone synthesis pathway, red nodes represent other metabolic reactions, and blue nodes represent proteins

Possible Homo sapiens genes, matched automatically to the figure's text: PPP2R1B, CYP51A1, ENO3, ITM2C, DHCR24, RPN1, SOAT1, CDK4, EBP, CLIP1, PPP1CC, ALDH3B1, HBG1, FDX2, CSNK1D, SSNA1, HAUS1, ZFC3H1, UBA3, HBB, AKR1B1, HAUS6, MAPK7, UPF2, TH, FAM114A1, AKT1S1, NAB2, NINL, PIK3R1, CEP78, MYOC, HBG2, TP63, MRPL32, MED18, PIGN, ALG14, DPAGT1, ONECUT1, NQO1, MAOB, ALDH3A2, PNPLA3, MED20, UBIAD1, SREBF2, MRPL44, SEC24B
